Long Chain Acyl-CoA Dehydrogenase Deficiency (LCAD)
Source: PathBank, through Pathway Commons. Organism: Homo sapiens.
Genes (17): ACAA2, ACADL, ACADM, ACADS, ACADSB, ACADVL, ACAT1, ACAT2, ACSL1, CPT1A, CPT2, ECHS1, GCDH, HADH, HADHA, HADHB, HSD17B10
Small molecules (39): (E)-hexadec-2-enoyl-CoA(4-); (R)-3-hydroxybutanoyl-CoA; (R)-carnitine; (S)-3-hydroxydecanoyl-CoA; (S)-3-hydroxyhexanoyl-CoA; (S)-3-hydroxylauroyl-CoA; (S)-3-hydroxyoctanoyl-CoA; (S)-3-hydroxypalmitoyl-CoA; (S)-3-hydroxytetradecanoyl-CoA; 3-oxodecanoyl-CoA; 3-oxohexanoyl-CoA; 3-oxolauroyl-CoA; 3-oxooctanoyl-CoA; 3-oxopalmitoyl-CoA; 3-oxotetradecanoyl-CoA; Coenzyme A; NAD(+); NADH; O-palmitoyl-L-carnitine; acetoacetyl-CoA; acetyl-CoA; adenosine 5'-monophosphate; butyryl-CoA(4-); crotonoyl-CoA; decanoyl-CoA; flavoprotein; glutaryl-CoA; hexadecanoic acid; hexanoyl-CoA; hydron; lauroyl-CoA; myristoyl-CoA; octanoyl-CoA; palmitoyl-CoA; trans-dec-2-enoyl-CoA; trans-hex-2-enoyl-CoA; trans-oct-2-enoyl-CoA; trans-tetradec-2-enoyl-CoA; water
Pathway Commons derived these pairs by rule from the database's reactions. Any PMIDs belong to those reactions, and may not test the pair.

Binary relations derived from the pathway's reactions:
ACAA2 catalyses a step that precedes the step catalysed by ACADL [PMID 1047780, 4721607, 7775433, 7923814, 8241273, 8973539 and 7 more]; ACADM [PMID 1047780, 1730577, 1912723, 2565344, 3035565, 7318031 and 23 more]; ACADSB [PMID 1047780, 2565344, 3035565, 7698750, 7923814, 8276399 and 12 more]; ACADS [PMID 2565344, 3035565, 7649996, 7698750, 7775433, 7923814 and 15 more]; ACADVL [PMID 7649996, 7775433, 7923814, 9469587, 9568246, 9819701 and 8 more]; ACAT1 [PMID 676035, 3709573, 4721607, 7649996, 7775433, 7923814 and 14 more]; ACAT2 [PMID 15733928, 18371312]; CPT1A; CPT2 [PMID 1528846, 1988962, 4721607, 7649996, 7711730, 7775433 and 14 more]; HADHA [PMID 1550553, 4721607, 8241273]; HADHB [PMID 1550553, 3597357, 4062874, 4721607, 7649996, 7775433 and 18 more]; HADH, HSD17B10 [PMID 7567999, 7649996, 7775433, 7846063, 7923814, 7946524 and 13 more].
ACADL catalyses a step that precedes the step catalysed by ACAA2 [PMID 1047780, 4721607, 7775433, 7923814, 8241273, 8973539 and 9 more]; ACADM [PMID 1047780, 1730577, 1912723, 2565344, 3035565, 7318031 and 15 more]; ACADSB [PMID 1047780, 2565344, 3035565, 7698750, 8276399, 8973539 and 9 more]; ACADS [PMID 1047780, 2565344, 3035565, 7698750, 8276399, 8973539 and 10 more]; ACADVL [PMID 1047780, 8973539, 9469587, 9510849, 9819701, 10407780 and 7 more]; ACAT1 [PMID 20167786, 34289383]; ECHS1 [PMID 1047780, 1540149, 1730577, 1912723, 7318031, 7775433 and 13 more]; GCDH [PMID 1047780, 8973539, 9469587, 9819701, 10407780, 11135616 and 1 more]; HADHA [PMID 1540149, 1550553, 13295225]; HADHB [PMID 1047780, 1540149, 1550553, 7775433, 7923814, 8973539 and 10 more].
ACADM catalyses a step that precedes the step catalysed by ACAA2 [PMID 1047780, 2565344, 3035565, 3597357, 4062874, 7649996 and 16 more]; ACADL [PMID 1047780, 8973539, 9469587, 9819701, 10407780, 11135616 and 1 more]; ACADSB [PMID 1047780, 2565344, 3035565, 7698750, 8276399, 8973539 and 10 more]; ACADS [PMID 1047780, 2565344, 3035565, 7698750, 8276399, 8973539 and 9 more]; ACADVL [PMID 1047780, 2565344, 3035565, 8973539, 9469587, 9510849 and 8 more]; ACAT1 [PMID 676035, 2565344, 3035565, 9819701, 20195903, 20490924]; ECHS1 [PMID 1047780, 2565344, 3035565, 3597357, 7558027, 7698750 and 19 more]; GCDH [PMID 1047780, 8973539, 9469587, 9819701, 10407780, 11135616]; HADHA; HADHB [PMID 1047780, 2565344, 3035565, 3597357, 4062874, 7558027 and 25 more].
ACADS catalyses a step that precedes the step catalysed by ACAA2 [PMID 2565344, 3035565, 3597357, 4062874, 7649996, 7775433 and 13 more]; ACADL, GCDH; ACADM [PMID 2565344, 3035565, 7698750, 8276399, 12359132, 12359260 and 3 more]; ACADSB [PMID 2565344, 3035565, 7698750, 8276399, 12359132, 12359260 and 1 more]; ACADVL [PMID 2565344, 3035565, 9510849, 11751554, 20195903, 20490924]; ACAT1 [PMID 676035, 2565344, 3035565, 20195903, 20490924]; ECHS1 [PMID 2565344, 3035565, 3597357, 7558027, 7698750, 8276399 and 9 more].
ACADSB catalyses a step that precedes the step catalysed by ACAA2 [PMID 1047780, 7923814, 8973539, 9469587, 9568246, 9819701 and 5 more]; ACADL [PMID 1047780, 8973539, 9469587, 9819701, 10407780, 11135616 and 1 more]; ACADM [PMID 1047780, 1730577, 1912723, 2565344, 3035565, 7318031 and 14 more]; ACADS [PMID 1047780, 2565344, 3035565, 7698750, 8276399, 8973539 and 9 more]; ACADVL [PMID 1047780, 8973539, 9469587, 9510849, 9819701, 10407780 and 6 more]; ACAT1; ECHS1 [PMID 1047780, 1730577, 1912723, 1988037, 2112956, 2565344 and 21 more]; GCDH [PMID 1047780, 8973539, 9469587, 9819701, 10407780, 11135616].
ACADVL catalyses a step that precedes the step catalysed by ACADL, ACADSB; ACADM [PMID 1730577, 2565344, 20195903, 20490924]; ACADS [PMID 2565344, 20195903, 20490924]; ECHS1 [PMID 1730577, 20195903, 20490924]; HADHA [PMID 1540149, 1550553, 13295225]; HADHB [PMID 1540149, 1550553, 7649996, 7775433, 7923814, 9469587 and 11 more].
ACAT1 catalyses a step that precedes the step catalysed by ACAA2 [PMID 676035, 3597357, 3709573, 4062874, 4721607, 7649996 and 17 more]; ACADSB [PMID 676035, 2565344, 3035565, 7698750, 8276399, 12359132 and 2 more]; ACAT2 [PMID 5725512, 15733928, 17371050]; ACSL1 [PMID 676035, 8584017, 9784915, 10479480, 10548543, 10675551 and 2 more]; CPT2 [PMID 676035, 1528846, 1988962, 7711730, 11274214, 17371050 and 2 more]; HADHA [PMID 1550553, 20167786, 34289383]; HADHB [PMID 676035, 1550553, 3597357, 4062874, 7639525, 7649996 and 19 more]; HADH [PMID 676035, 17143551, 17143552, 20195903, 20490924]; HSD17B10 [PMID 676035, 12872843, 17143551, 17143552].
ACAT2 catalyses a step that precedes the step catalysed by ACAA2 [PMID 15733928, 18371312]; ACADSB, HADHA; ACAT1 [PMID 5725512, 15733928, 17371050]; ACSL1 [PMID 1531127, 7911016, 8584017, 9380443, 9784915, 10479480 and 10 more]; CPT2 [PMID 44, 1528846, 3955080, 7551818, 7977144, 8214594 and 30 more]; HADHB [PMID 7639525, 15733928].
ACSL1 catalyses a step that precedes the step catalysed by CPT1A [PMID 44, 1531127, 1988962, 3955080, 7551818, 7977144 and 41 more]; CPT2 [PMID 44, 1528846, 1531127, 1988962, 3955080, 7551818 and 38 more].
CPT1A catalyses a step that precedes the step catalysed by ACAA2 [PMID 18371312, 29425493]; ACADL, ACADM, ACADVL, HADHA; ACSL1 [PMID 44, 1531127, 1988962, 3955080, 7551818, 7977144 and 43 more]; CPT2 [PMID 1528846, 9691089, 29425493]; HADHB [PMID 7639525, 29425493].
CPT2 catalyses a step that precedes the step catalysed by ACAA2 [PMID 1528846, 7649996, 7775433, 7923814, 9469587, 9568246 and 10 more]; ACADL [PMID 8973539, 10407780, 11356167]; ACADM [PMID 1528846, 1988962, 2565344, 3035565, 9819701, 11274214 and 2 more]; ACADVL [PMID 1528846, 1540149, 1988962, 7711730, 9510849, 11274214 and 5 more]; ACAT1 [PMID 676035, 1528846, 5725512, 17371050]; ACAT2 [PMID 44, 1528846, 1988962, 3955080, 7551818, 7977144 and 32 more]; ACSL1 [PMID 44, 1528846, 1531127, 1988962, 3955080, 7551818 and 38 more]; CPT1A [PMID 1528846, 9691089]; HADHA; HADHB [PMID 1528846, 1988962, 7639525, 7649996, 7775433, 7923814 and 12 more].
ECHS1 catalyses a step that precedes the step catalysed by ACADL [PMID 1047780, 7775433, 7923814, 8973539, 9469587, 9568246 and 5 more]; ACADM [PMID 1047780, 2565344, 3035565, 7698750, 7923814, 8188708 and 15 more]; ACADSB [PMID 1047780, 2565344, 3035565, 7698750, 7923814, 8276399 and 12 more]; ACADS [PMID 2565344, 3035565, 7698750, 8188708, 8276399, 11580916 and 5 more]; HADHA [PMID 1121275]; HADHB [PMID 3597357, 4062874, 7558027, 7649996, 7775433, 7846063 and 20 more]; HADH [PMID 1121275, 2817332, 4452359, 6137188, 7558027, 7567999 and 27 more]; HSD17B10 [PMID 1121275, 4452359, 6137188, 7558027, 7567999, 7649996 and 26 more].
GCDH catalyses a step that precedes the step catalysed by ACADL, ACADM, ACADS, ACADSB; ECHS1 [PMID 7558027, 9073515, 11705404].
HADH catalyses a step that precedes the step catalysed by ACAA2 [PMID 2817332, 3597357, 4062874, 7567999, 7649996, 7775433 and 21 more]; ACAT1 [PMID 676035, 3709573, 8687463, 10231530, 17143551, 17143552 and 2 more]; ACAT2; ECHS1 [PMID 1730577, 1912723, 4452359, 6137188, 7318031, 7558027 and 27 more]; HADHA [PMID 1550553, 8687463]; HADHB [PMID 1550553, 2817332, 3597357, 4062874, 7558027, 7567999 and 27 more]; HSD17B10 [PMID 4452359, 6137188, 7567999, 7834997, 8962082, 11750882].
HADHA catalyses a step that precedes the step catalysed by ACAA2 [PMID 1550553, 4721607, 8241273, 18371312]; ACADL [PMID 1540149, 1550553, 13295225, 19737925]; ACADM, ACADS [PMID 1550553, 3597357, 13295225]; ACADSB, ACADVL, ACAT2, CPT1A, ECHS1; ACAT1 [PMID 1550553, 3709573, 17371050, 19737925, 20167786, 34289383]; CPT2 [PMID 7711730, 19737925]; HADH [PMID 2817332, 10231530]; HSD17B10 [PMID 9553139].
HADHB catalyses a step that precedes the step catalysed by ACAA2 [PMID 1550553, 3597357, 4062874, 4721607, 7649996, 7775433 and 17 more]; ACADL [PMID 1047780, 1540149, 1550553, 7775433, 7923814, 8973539 and 9 more]; ACADM [PMID 1047780, 1550553, 1730577, 2565344, 3035565, 3597357 and 23 more]; ACADSB [PMID 1047780, 2565344, 3035565, 7698750, 7923814, 8276399 and 10 more]; ACADS [PMID 1550553, 2565344, 3035565, 3597357, 7649996, 7698750 and 18 more]; ACADVL [PMID 9510849, 11427448, 20195903, 20490924, 21281499]; ACAT1 [PMID 676035, 1550553, 3709573, 7649996, 7775433, 7923814 and 17 more]; ACAT2 [PMID 15733928]; CPT1A; CPT2 [PMID 1528846, 1988962, 7649996, 7711730, 7775433, 7923814 and 11 more]; ECHS1 [PMID 1730577, 3597357, 4062874, 7558027, 7649996, 7775433 and 20 more]; HADH [PMID 7558027, 7567999, 7649996, 7775433, 7846063, 7923814 and 20 more]; HSD17B10 [PMID 7558027, 7567999, 7649996, 7775433, 7846063, 7923814 and 19 more].
HSD17B10 catalyses a step that precedes the step catalysed by ACAA2 [PMID 7567999, 7649996, 7775433, 7846063, 7923814, 7946524 and 15 more]; ACAT1 [PMID 676035, 5725512, 12696021, 12872843, 15342248, 17143551 and 2 more]; ACAT2 [PMID 12696021]; ECHS1 [PMID 4452359, 6137188, 7558027, 7567999, 7649996, 7775433 and 23 more]; HADHA; HADHB [PMID 7558027, 7567999, 7649996, 7775433, 7846063, 7923814 and 20 more]; HADH [PMID 4452359, 6137188, 7567999, 7834997, 8962082, 11750882].
Each of trans-dec-2-enoyl-CoA, trans-oct-2-enoyl-CoA is consumed under control of ECHS1 [PMID 13295248]; HADHA, HADHB.
Coenzyme A is consumed under control of ACAA2, ACAT1, ACAT2, ACSL1, CPT1A, CPT2, HADHA, HADHB.
acetoacetyl-CoA is consumed under control of ACAT1, ACAT2, HADHA, HADHB.
acetyl-CoA is consumed under control of ACAA2, ACAT1, ACAT2, HADHA, HADHB.
Each of water, (R)-3-hydroxybutanoyl-CoA is consumed under control of ECHS1, HADHA, HADHB.
Each of hydron, NAD(+), NADH is consumed under control of HADH, HADHA, HADHB, HSD17B10.
crotonoyl-CoA is consumed under control of ACADL, ACADM, ACADS, ACADSB, ECHS1.
3-oxopalmitoyl-CoA is consumed under control of ACAA2, HADH; HADHA, HADHB [PMID 1550553].
lauroyl-CoA is consumed under control of ACAA2, ACADL, ACADM, HADHA, HADHB.
glutaryl-CoA is consumed under control of GCDH.
palmitoyl-CoA is consumed under control of ACADL, ACADM, ACADVL, CPT1A, CPT2.
myristoyl-CoA is consumed under control of ACAA2, HADHA, HADHB; ACADL [PMID 1540149, 13295225].
octanoyl-CoA is consumed under control of ACAA2, ACADL, HADHA, HADHB.
hexadecanoic acid is consumed under control of ACSL1 [PMID 1531127, 10548543, 17379924, 17681178].
(R)-carnitine is consumed under control of CPT1A [PMID 44, 1988962, 3955080, 7551818, 7977144, 8214594 and 30 more]; CPT2 [PMID 44, 1528846, 1988962, 3955080, 7551818, 7977144 and 31 more].
O-palmitoyl-L-carnitine is consumed under control of CPT1A; CPT2 [PMID 1528846, 1988962, 7711730].
Each of (S)-3-hydroxypalmitoyl-CoA, (S)-3-hydroxytetradecanoyl-CoA is consumed under control of ECHS1, HADH; HADHA, HADHB [PMID 1550553].
hexanoyl-CoA is consumed under control of ACAA2, ACADL, ACADM, ACADS, ACADSB, HADHA, HADHB.
3-oxohexanoyl-CoA is consumed under control of HADHA, HADHB [PMID 1550553]; HADH, HSD17B10.
(S)-3-hydroxylauroyl-CoA is consumed under control of ECHS1, HADHA, HADHB; HADH [PMID 8687463].
Each of trans-tetradec-2-enoyl-CoA, (E)-hexadec-2-enoyl-CoA(4-) is consumed under control of ECHS1; HADHA, HADHB [PMID 1550553].
Each of 3-oxolauroyl-CoA, 3-oxotetradecanoyl-CoA is consumed under control of HADHA, HADHB [PMID 1550553]; HADH.
Each of 3-oxooctanoyl-CoA, 3-oxodecanoyl-CoA is consumed under control of ACAA2, HADH, HSD17B10; HADHA, HADHB [PMID 1550553].
Each of (S)-3-hydroxyhexanoyl-CoA, (S)-3-hydroxydecanoyl-CoA, (S)-3-hydroxyoctanoyl-CoA is consumed under control of ECHS1, HADHA, HADHB, HSD17B10; HADH [PMID 8687463].
decanoyl-CoA is consumed under control of ACAA2, HADHA, HADHB; ACADM [PMID 3597357, 13295225].
trans-hex-2-enoyl-CoA is consumed under control of ECHS1 [PMID 20195903, 20490924].
butyryl-CoA(4-) is consumed under control of ACAA2 [PMID 20195903, 20490924]; ACADL, ACAT1; ACADM, ACADSB [PMID 2565344]; ACADS [PMID 2565344, 3597357, 13295225, 20195903, 20490924].
trans-dec-2-enoyl-CoA is used to produce (S)-3-hydroxydecanoyl-CoA [PMID 13295248].
Coenzyme A is used to produce (R)-carnitine, acetyl-CoA, adenosine 5'-monophosphate, hexanoyl-CoA, myristoyl-CoA, octanoyl-CoA, palmitoyl-CoA.
acetoacetyl-CoA is used to produce (R)-3-hydroxybutanoyl-CoA, acetyl-CoA.
acetyl-CoA is used to produce 3-oxodecanoyl-CoA, 3-oxohexanoyl-CoA, 3-oxolauroyl-CoA, 3-oxooctanoyl-CoA, 3-oxopalmitoyl-CoA, 3-oxotetradecanoyl-CoA, Coenzyme A, acetoacetyl-CoA.
water is used to produce (R)-3-hydroxybutanoyl-CoA, (S)-3-hydroxydecanoyl-CoA, (S)-3-hydroxyhexanoyl-CoA, (S)-3-hydroxyoctanoyl-CoA, (S)-3-hydroxypalmitoyl-CoA, (S)-3-hydroxytetradecanoyl-CoA.
Each of hydron, NADH is used to produce (S)-3-hydroxydecanoyl-CoA, (S)-3-hydroxyhexanoyl-CoA, (S)-3-hydroxylauroyl-CoA, (S)-3-hydroxyoctanoyl-CoA, (S)-3-hydroxypalmitoyl-CoA, (S)-3-hydroxytetradecanoyl-CoA, NAD(+).
(R)-3-hydroxybutanoyl-CoA is used to produce acetoacetyl-CoA, crotonoyl-CoA, water.
crotonoyl-CoA is used to produce (R)-3-hydroxybutanoyl-CoA, butyryl-CoA(4-).
3-oxopalmitoyl-CoA is used to produce (S)-3-hydroxypalmitoyl-CoA, NAD(+), acetyl-CoA; myristoyl-CoA [PMID 1550553].
lauroyl-CoA is used to produce 3-oxotetradecanoyl-CoA, Coenzyme A, trans-tetradec-2-enoyl-CoA.
glutaryl-CoA is used to produce crotonoyl-CoA.
palmitoyl-CoA is used to produce (E)-hexadec-2-enoyl-CoA(4-), Coenzyme A, O-palmitoyl-L-carnitine.
myristoyl-CoA is used to produce 3-oxopalmitoyl-CoA, Coenzyme A; trans-tetradec-2-enoyl-CoA [PMID 1540149, 13295225].
octanoyl-CoA is used to produce 3-oxodecanoyl-CoA, Coenzyme A; trans-oct-2-enoyl-CoA [PMID 3597357, 13295225].
hexadecanoic acid is used to produce palmitoyl-CoA; adenosine 5'-monophosphate [PMID 1531127, 8584017].
NAD(+) is used to produce 3-oxodecanoyl-CoA, 3-oxohexanoyl-CoA, 3-oxolauroyl-CoA, 3-oxooctanoyl-CoA, 3-oxopalmitoyl-CoA, 3-oxotetradecanoyl-CoA, NADH, hydron.
(R)-carnitine is used to produce Coenzyme A; O-palmitoyl-L-carnitine [PMID 1735445, 1988962, 2355017, 6361812, 7892212].
O-palmitoyl-L-carnitine is used to produce palmitoyl-CoA; (R)-carnitine [PMID 1528846, 1735445, 1988962, 2355017, 6361812, 7892212].
(S)-3-hydroxypalmitoyl-CoA is used to produce (E)-hexadec-2-enoyl-CoA(4-), NADH, hydron, water; 3-oxopalmitoyl-CoA [PMID 1550553].
(S)-3-hydroxytetradecanoyl-CoA is used to produce NADH, hydron, trans-tetradec-2-enoyl-CoA, water; 3-oxotetradecanoyl-CoA [PMID 1550553, 1651711, 7150615, 8188243, 8687463, 9553139 and 2 more].
trans-oct-2-enoyl-CoA is used to produce (S)-3-hydroxyoctanoyl-CoA [PMID 8012501, 8188243, 13295248].
hexanoyl-CoA is used to produce 3-oxooctanoyl-CoA, Coenzyme A; trans-hex-2-enoyl-CoA [PMID 1774065, 3597357, 6240978, 7876265, 12654921, 17603022].
3-oxohexanoyl-CoA is used to produce (S)-3-hydroxyhexanoyl-CoA, NAD(+).
(S)-3-hydroxylauroyl-CoA is used to produce NADH, hydron, trans-tetradec-2-enoyl-CoA; 3-oxolauroyl-CoA [PMID 1550553, 1651711, 7150615, 8188243, 8687463, 9553139 and 2 more].
trans-tetradec-2-enoyl-CoA is used to produce (S)-3-hydroxytetradecanoyl-CoA [PMID 1550553].
3-oxolauroyl-CoA is used to produce NAD(+); (S)-3-hydroxylauroyl-CoA [PMID 1550553, 1651711, 7150615, 8188243, 8687463, 9553139 and 2 more].
3-oxooctanoyl-CoA is used to produce (S)-3-hydroxyoctanoyl-CoA, NAD(+), acetyl-CoA; hexanoyl-CoA [PMID 1121274, 1679347, 3194209, 6378901, 8241273].
(S)-3-hydroxyhexanoyl-CoA is used to produce NADH, hydron, trans-hex-2-enoyl-CoA, water; 3-oxohexanoyl-CoA [PMID 1550553, 1651711, 7150615, 8188243, 8687463, 9553139 and 2 more].
(S)-3-hydroxydecanoyl-CoA is used to produce NADH, hydron, trans-dec-2-enoyl-CoA, water; 3-oxodecanoyl-CoA [PMID 1550553, 1651711, 7150615, 8188243, 8687463, 9553139 and 2 more].
decanoyl-CoA is used to produce trans-dec-2-enoyl-CoA [PMID 3597357, 13295225]; 3-oxolauroyl-CoA, Coenzyme A.
3-oxodecanoyl-CoA is used to produce NAD(+), acetyl-CoA; octanoyl-CoA [PMID 1550553]; (S)-3-hydroxydecanoyl-CoA [PMID 1550553, 1651711, 7150615, 8188243, 8687463, 9553139 and 2 more].
(S)-3-hydroxyoctanoyl-CoA is used to produce NADH, hydron, trans-oct-2-enoyl-CoA, water; 3-oxooctanoyl-CoA [PMID 1550553, 1651711, 7150615, 8188243, 8687463, 9553139 and 2 more].
trans-hex-2-enoyl-CoA is used to produce (S)-3-hydroxyhexanoyl-CoA [PMID 8012501, 8188243].
3-oxotetradecanoyl-CoA is used to produce (S)-3-hydroxytetradecanoyl-CoA, NAD(+).
butyryl-CoA(4-) is used to produce 3-oxohexanoyl-CoA, Coenzyme A, crotonoyl-CoA.
(E)-hexadec-2-enoyl-CoA(4-) is used to produce (S)-3-hydroxypalmitoyl-CoA [PMID 1550553, 8012501, 8188243].
ACAA2 controls production of 3-oxodecanoyl-CoA, 3-oxohexanoyl-CoA, 3-oxolauroyl-CoA, 3-oxooctanoyl-CoA, 3-oxopalmitoyl-CoA, 3-oxotetradecanoyl-CoA, Coenzyme A, acetyl-CoA, hexanoyl-CoA, myristoyl-CoA, octanoyl-CoA.
ACADL controls production of (E)-hexadec-2-enoyl-CoA(4-), butyryl-CoA(4-), crotonoyl-CoA, trans-hex-2-enoyl-CoA, trans-oct-2-enoyl-CoA; trans-tetradec-2-enoyl-CoA [PMID 1540149, 13295225].
ACADM controls production of trans-dec-2-enoyl-CoA [PMID 3597357, 13295225]; (E)-hexadec-2-enoyl-CoA(4-), crotonoyl-CoA, trans-hex-2-enoyl-CoA, trans-tetradec-2-enoyl-CoA; butyryl-CoA(4-) [PMID 20195903, 20490924].
Each of ACADS, ACADSB controls production of butyryl-CoA(4-), crotonoyl-CoA, trans-hex-2-enoyl-CoA.
ACADVL controls production of (E)-hexadec-2-enoyl-CoA(4-) [PMID 1540149, 13295225].
ACAT1 controls production of 3-oxohexanoyl-CoA, Coenzyme A, acetoacetyl-CoA, acetyl-CoA.
ACAT2 controls production of Coenzyme A, acetoacetyl-CoA, acetyl-CoA.
ACSL1 controls production of palmitoyl-CoA; adenosine 5'-monophosphate [PMID 1531127, 9784915, 10479480, 10675551, 11060359, 11356164 and 2 more].
CPT1A controls production of Coenzyme A, palmitoyl-CoA; (R)-carnitine [PMID 44, 3955080, 7551818, 7977144, 8214594, 8491807 and 29 more]; O-palmitoyl-L-carnitine [PMID 1988962, 9344464, 9691089, 11356169, 11790793, 14517221 and 2 more].
CPT2 controls production of Coenzyme A, palmitoyl-CoA; (R)-carnitine [PMID 44, 1528846, 1988962, 3955080, 7551818, 7977144 and 31 more]; O-palmitoyl-L-carnitine [PMID 1528846, 1988962].
ECHS1 controls production of (E)-hexadec-2-enoyl-CoA(4-), (R)-3-hydroxybutanoyl-CoA, (S)-3-hydroxypalmitoyl-CoA, (S)-3-hydroxytetradecanoyl-CoA, crotonoyl-CoA, trans-dec-2-enoyl-CoA, trans-hex-2-enoyl-CoA, trans-oct-2-enoyl-CoA, trans-tetradec-2-enoyl-CoA, water; (S)-3-hydroxyhexanoyl-CoA, (S)-3-hydroxyoctanoyl-CoA [PMID 13295248]; (S)-3-hydroxydecanoyl-CoA [PMID 1730577, 1912723, 7318031, 13295248].
GCDH controls production of crotonoyl-CoA.
HADH controls production of (S)-3-hydroxydecanoyl-CoA, (S)-3-hydroxyhexanoyl-CoA, (S)-3-hydroxylauroyl-CoA, (S)-3-hydroxyoctanoyl-CoA, (S)-3-hydroxypalmitoyl-CoA, (S)-3-hydroxytetradecanoyl-CoA, 3-oxopalmitoyl-CoA, 3-oxotetradecanoyl-CoA, NAD(+), NADH, hydron; 3-oxodecanoyl-CoA, 3-oxohexanoyl-CoA, 3-oxolauroyl-CoA, 3-oxooctanoyl-CoA [PMID 8687463].
Each of HADHA, HADHB controls production of (E)-hexadec-2-enoyl-CoA(4-), (R)-3-hydroxybutanoyl-CoA, (S)-3-hydroxydecanoyl-CoA, (S)-3-hydroxyhexanoyl-CoA, (S)-3-hydroxylauroyl-CoA, (S)-3-hydroxyoctanoyl-CoA, 3-oxodecanoyl-CoA, 3-oxohexanoyl-CoA, 3-oxolauroyl-CoA, 3-oxooctanoyl-CoA, Coenzyme A, NAD(+), NADH, acetoacetyl-CoA, acetyl-CoA, hexanoyl-CoA, hydron, trans-dec-2-enoyl-CoA, trans-oct-2-enoyl-CoA, trans-tetradec-2-enoyl-CoA, water; (S)-3-hydroxypalmitoyl-CoA, (S)-3-hydroxytetradecanoyl-CoA, 3-oxopalmitoyl-CoA, 3-oxotetradecanoyl-CoA, myristoyl-CoA, octanoyl-CoA [PMID 1550553].
HSD17B10 controls production of (S)-3-hydroxydecanoyl-CoA, (S)-3-hydroxyhexanoyl-CoA, (S)-3-hydroxyoctanoyl-CoA, 3-oxodecanoyl-CoA, 3-oxohexanoyl-CoA, 3-oxooctanoyl-CoA, NAD(+), NADH, hydron.
trans-dec-2-enoyl-CoA reacts with water.
Coenzyme A reacts with 3-oxodecanoyl-CoA, 3-oxooctanoyl-CoA, 3-oxopalmitoyl-CoA, O-palmitoyl-L-carnitine, acetoacetyl-CoA, hexadecanoic acid.
acetyl-CoA reacts with butyryl-CoA(4-), decanoyl-CoA, hexanoyl-CoA, lauroyl-CoA, myristoyl-CoA, octanoyl-CoA.
water reacts with (E)-hexadec-2-enoyl-CoA(4-), crotonoyl-CoA, trans-hex-2-enoyl-CoA, trans-oct-2-enoyl-CoA, trans-tetradec-2-enoyl-CoA.
hydron reacts with 3-oxodecanoyl-CoA, 3-oxohexanoyl-CoA, 3-oxolauroyl-CoA, 3-oxooctanoyl-CoA, 3-oxopalmitoyl-CoA, 3-oxotetradecanoyl-CoA, NADH.
3-oxopalmitoyl-CoA reacts with NADH.
palmitoyl-CoA reacts with (R)-carnitine.
NAD(+) reacts with (S)-3-hydroxydecanoyl-CoA, (S)-3-hydroxyhexanoyl-CoA, (S)-3-hydroxylauroyl-CoA, (S)-3-hydroxyoctanoyl-CoA, (S)-3-hydroxypalmitoyl-CoA, (S)-3-hydroxytetradecanoyl-CoA.
NADH reacts with 3-oxodecanoyl-CoA, 3-oxohexanoyl-CoA, 3-oxolauroyl-CoA, 3-oxooctanoyl-CoA, 3-oxotetradecanoyl-CoA.
Each of ACADL, ACADM, ACADS, ACADSB, ACADVL controls transport of the chemical flavoprotein.
Found in complexes with one another: HADHA, HADHB [PMID 8163672, 14681455, 29915090].